Organism: Homo sapiens
Category: Metabolite Pathway / Drug Action

Summary:
Isothipendyl is a first-generation H1-antihistamine. H1-antihistamines interfere with the agonist action of histamine at the H1 receptor and are administered to attenuate inflammatory process in order to treat conditions such as allergic rhinitis, allergic conjunctivitis, and urticaria. H1-antihistamines act on H1 receptors in T-cells to inhibit the immune response, in blood vessels to constrict dilated blood vessels, and in smooth muscles of lungs and intestines to relax those muscles. H1-antihistamines interfere with the agonist action of histamine at the H1 receptor and are administered to attenuate inflammatory process in order to treat conditions such as allergic rhinitis, allergic conjunctivitis, and urticaria. Reducing the activity of the NF-κB immune response transcription factor through the phospholipase C and the phosphatidylinositol (PIP2) signalling pathways also decreases antigen presentation and the expression of pro-inflammatory cytokines, cell adhesion molecules, and chemotactic factors. Furthermore, lowering calcium ion concentration leads to increased mast cell stability which reduces further histamine release. First-generation antihistamines readily cross the blood-brain barrier and cause sedation and other adverse central nervous system (CNS) effects (e.g. nervousness and insomnia). Second-generation antihistamines are more selective for H1-receptors of the peripheral nervous system (PNS) and do not cross the blood-brain barrier. Consequently, these newer drugs elicit fewer adverse drug reactions.

Proteins:
Nuclear factor NF-kappa-B p105 subunit (NFKB1, P19838); Inositol 1,4,5-trisphosphate receptor type 1 (ITPR1, Q14643); Protein kinase C alpha type (PRKCA, P17252); Voltage-dependent P/Q-type calcium channel subunit alpha-1A (CACNA1A, O00555); Voltage-dependent L-type calcium channel subunit beta-1 (CACNB1, Q02641); Voltage-dependent calcium channel subunit alpha-2/delta-2 (CACNA2D2, Q9NY47); Histamine H1 receptor (HRH1, P35367); Phospholipase

Genes in the diagram:
PRKCB, GNAQ, PLCB1

Compounds and other labels in the diagram:
Antigen; Calcium; diacylglycerol; Histamine; Inhibition; Inositol 1,4,5-trisphosphate; Isothipendyl; Phosphatidylinositol 4,5-bisphosphate; Protein

References:
PMID 22035879, PMID 7913608, PMID 2174351, PMID 31869110, PMID 11118617, PMID 10760467, PMID 9628581, PMID 7945203, PMID 7852357, PMID 7500840, PMID 11176968, PMID 10049321, PMID 8898206, PMID 1385409, PMID 1309651, PMID 7916667, PMID 9880589, PMID 10766861, PMID 10762351

Pathway: Isothipendyl H1-Antihistamine Immune Response Action Pathway (SMP0175114, PW176801)